Molecular Mechanisms of Plant Responses to Salt Stress
Molecular Mechanisms of Plant Responses to Salt Stress. Liang Ma, et al. Front Plant Sci. 2022;13:934877. PMC9271918, F2

Phytohormone-mediated salt stress responses. ABA, one of the most important stress response hormones, plays a crucial role in salt stress tolerance. ABA-activated SnRK2s regulate stomatal closure, osmotic homeostasis, and gene expression. Salt stress negatively regulates the accumulation of bioactive GAs, and the reduced GAs levels or inactivated GAs promote plant salt tolerance following germination. JA levels increase and JA signaling is activated by high salinity stress. JA is required for the inhibition of primary root growth, which may be an adaptive strategy for survival under salt stress. BR, a growth-promoting phytohormone, accumulates upon salt stress to positively regulate plant salt tolerance. BR induces the formation of the BRI1-BAK1 heterodimer, which then initiates the phosphorylation relay cascades among BSKs, BSU1, and BIN2, ultimately remodeling gene expression via the regulation of BZR1 and BES1. Ethylene also accumulates under salt stress in plants. The components involved in ethylene homeostasis or the ethylene signaling pathway play either positive or negative roles in salt stress responses. ABA, abscisic acid; GA, gibberellin; JA, jasmonic acid; BR, brassinosteroid; ETH, ethylene.

Automatic matches of the figure's words to Homo sapiens gene names (unchecked): BAK1, BIN2, SNRK
